# Trehalase (gene TREH, UniProt O43280, HMDBP00374, locus 11q23.3); also called Alpha,alpha-trehalase, Alpha,alpha-trehalose glucohydrolase

Organism: Homo sapiens
Type: enzyme
EC: 3.2.1.28
Location: Cell membrane; Lipid-anchor; GPI-anchor
General function: Involved in catalytic activity
Specific function: Intestinal trehalase is probably involved in the hydrolysis of ingested trehalose.
Domains: Trehalase (PF01204)

## Reactions
Trehalose + Water = D-Glucose (experimental data; R00010)

## Associated metabolites
Uridine diphosphate glucose; D-Glucose; Trehalose; Water; alpha-D-Glucose

## Pathways
Starch and sucrose metabolism (map00500); Trehalose Degradation (SMP00467)

## Gene Ontology
Biological process: small molecule metabolic process; polysaccharide digestion; trehalose catabolic process
Cellular component: anchored to plasma membrane
Function: catalytic activity; hydrolase activity; hydrolase activity, acting on glycosyl bonds; hydrolase activity, hydrolyzing o-glycosyl compounds; trehalase activity; alpha,alpha-trehalase activity
Molecular function: alpha,alpha-trehalase activity
Process: metabolic process; primary metabolic process; carbohydrate metabolic process; oligosaccharide metabolic process; disaccharide metabolic process; trehalose metabolic process

## References
PMID 15489334, PMID 9427547, PMID 8773341